EC 4.6.1.25: bacteriophage T4 restriction endoribonuclease RegB

Class: Lyases (EC 4.-.-.-) > Phosphorus-oxygen lyases (EC 4.6.-.-) > Phosphorus-oxygen lyases (EC 4.6.1.-)
Reaction catalysed:
- a [pre-mRNA]-containing guanosine-adenosine + H2O = a 5' hydroxy-guanosine-[pre-mRNA fragment] + a [pre-mRNA fragment]-3'-adenosine-3'-phosphate
Comments:
- The enzyme from bacteriophage T4 cleaves early mRNAs between Ap and Gp at one specific specific GpGpApGp site, favoring their further transition to middle-phase mRNA.
- The activity is enhanced by Ribosomal S1 protein.
- The enzyme catalyzes a two-stage endonucleolytic cleavage.
- The first reaction produces 5'-hydroxy-phosphooligonucletides and 3'-phosphooligonucleotides ending with 2',3'-cyclic phosphodiester, which are released from the enzyme.
- The enzyme then hydrolyzes these cyclic compounds in a second reaction that takes place only when all the susceptible 3',5'-phosphodiester bonds have been cyclised.
- The second reaction is a reversal of the first reaction using the hydroxyl group of water instead of the 5'-hydroxyl group of ribose.
- The overall process is that of a phosphorus-oxygen lyase followed by hydrolysis to form the 3'-nucleotides.
